Chorismate biosynthesis in Escherichia coli O7:K1 (strain IAI39 / ExPEC)

Class: Metabolic intermediate biosynthesis

Sub-pathway: chorismate from D-erythrose 4-phosphate and phosphoenolpyruvate
Step 2 of 7: 3-dehydroquinate synthase, gene aroB (ECIAI39_3867), UniProt B7NMF2, EC 4.2.3.4
  7-phospho-2-dehydro-3-deoxy-D-arabino-heptonate = 3-dehydroquinate + phosphate [RHEA:21968]
  Cofactors: Co(2+), Zn(2+), NAD(+)
  Location: Cytoplasm
  Evidence for the pathway: by sequence model
Step 3 of 7: 3-dehydroquinate dehydratase, gene aroD (ECIAI39_1365), UniProt B7NTU3, EC 4.2.1.10
  3-dehydroquinate = 3-dehydroshikimate + H2O [RHEA:21096]
  Evidence for the pathway: by sequence model
Step 4 of 7: Shikimate dehydrogenase (NADP(+)), gene aroE (ECIAI39_3775), UniProt B7NLK0, EC 1.1.1.25
  shikimate + NADP(+) = 3-dehydroshikimate + NADPH + H(+) [RHEA:17737]
  Function: Involved in the biosynthesis of the chorismate, which leads to the biosynthesis of aromatic amino acids. Catalyzes the reversible NADPH linked reduction of 3-dehydroshikimate (DHSA) to yield shikimate (SA).
  Evidence for the pathway: by sequence model
Step 4 of 7: Quinate/shikimate dehydrogenase, gene ydiB (ECIAI39_1366), UniProt B7NTU4, EC 1.1.1.282
  L-quinate + NAD(+) = 3-dehydroquinate + NADH + H(+) [RHEA:22364]
  L-quinate + NADP(+) = 3-dehydroquinate + NADPH + H(+) [RHEA:18425]
  shikimate + NADP(+) = 3-dehydroshikimate + NADPH + H(+) [RHEA:17737]
  shikimate + NAD(+) = 3-dehydroshikimate + NADH + H(+) [RHEA:17741]
  Function: The actual biological function of YdiB remains unclear, nor is it known whether 3-dehydroshikimate or quinate represents the natural substrate. Catalyzes the reversible NAD-dependent reduction of both 3-dehydroshikimate (DHSA) and 3-dehydroquinate to yield shikimate (SA) and quinate, respectively. It can use both NAD or NADP for catalysis, however it has higher catalytic efficiency with NAD.
  Evidence for the pathway: by sequence model
Step 5 of 7: Shikimate kinase 1, gene aroK (ECIAI39_3868), UniProt B7NMF3, EC 2.7.1.71
  shikimate + ATP = 3-phosphoshikimate + ADP + H(+) [RHEA:13121]
  Cofactors: Mg(2+)
  Location: Cytoplasm
  Evidence for the pathway: by sequence model
Step 5 of 7: Shikimate kinase 2, gene aroL (ECIAI39_0293), UniProt B7NJB4, EC 2.7.1.71
  shikimate + ATP = 3-phosphoshikimate + ADP + H(+) [RHEA:13121]
  Cofactors: Mg(2+)
  Location: Cytoplasm
  Function: Catalyzes the specific phosphorylation of the 3-hydroxyl group of shikimic acid using ATP as a cosubstrate.
  Evidence for the pathway: by sequence model
Step 6 of 7: 3-phosphoshikimate 1-carboxyvinyltransferase, gene aroA (ECIAI39_2240), UniProt B7NM67, EC 2.5.1.19
  3-phosphoshikimate + phosphoenolpyruvate => 5-O-(1-carboxyvinyl)-3-phosphoshikimate + phosphate [RHEA:21256]
  Location: Cytoplasm
  Function: Catalyzes the transfer of the enolpyruvyl moiety of phosphoenolpyruvate (PEP) to the 5-hydroxyl of shikimate-3-phosphate (S3P) to produce enolpyruvyl shikimate-3-phosphate and inorganic phosphate.
  Evidence for the pathway: by sequence model
Step 7 of 7: Chorismate synthase, gene aroC (ECIAI39_2478), UniProt B7NP10, EC 4.2.3.5
  5-O-(1-carboxyvinyl)-3-phosphoshikimate = chorismate + phosphate [RHEA:21020]
  Cofactors: FMNH2
  Evidence for the pathway: by sequence model
